Tmem190 (MGI:MGI:1925302)
Organism: Mus musculus
Type: Gene Ontology causal activity model

Annotated activities:
- Tmem190 has identical protein binding [PMID 21273369]
- Tmem190 acts causally upstream of or within hematopoietic progenitor cell differentiation [PMID 24029230]
Other statements:
- Tmem190 (located in inner acrosomal membrane (part of sperm)) [PMID 21273369]